Relations of Homo sapiens ANKRD12 in Comparative Toxicogenomics Database, through Pathway Commons
Pathway Commons computed the links between genes from records about chemicals. Many just mean that two genes share a chemical or a treatment in the cited papers.

ANKRD12 has its expression controlled by INS [PMID 28628672]; NOG [PMID 27188386]; PIK3CA [PMID 20453058].
ANKRD12 has its state changed by ABCB1 [PMID 25728017, 28903495]; ALAD [PMID 16341691, 19515364, 20510440, 28903495, 30025905, 30081045]; ALDH2 [PMID 28212632, 28903495]; BACH1 [PMID 28903495, 36096218]; GCLM [PMID 25728017, 28903495]; GSTT1 [PMID 25728017, 28903495]; HECTD4 [PMID 28212632, 28903495]; MT2A [PMID 22005883, 28903495]; MYL2 [PMID 28212632, 28903495]; SLC11A2 [PMID 25483413, 28903495]; SLC4A7 [PMID 17687451, 28903495]; STIM1 [PMID 24953315, 28903495]; TRPC1 [PMID 24953315, 28903495]; VDR [PMID 19515364, 20692022, 23433214, 28903495].
ANKRD12 is affected by (-)-demecolcine [PMID 23649840]; 1-chloro-2,4-dinitrobenzene; 2,3,7,8-tetrachlorodibenzodioxine [PMID 20106945, 21632981, 28922406, 34747641]; 3-isobutyl-1-methyl-7H-xanthine [PMID 28628672]; 4,4'-sulfonyldiphenol [PMID 28628672]; Arsenic Trioxide [PMID 15761015]; CGP 52608 [PMID 28238834]; Copper [PMID 20971185]; Delta(9)-tetrahydrocannabinol [PMID 16597638]; FR900359 [PMID 37730182]; Lactic Acid [PMID 30851411]; Vitamin E [PMID 19244175]; Zinc deficiency [PMID 18593933]; acrylamide [PMID 32763439]; aflatoxin B1 [PMID 27153756]; all-trans-retinoic acid [PMID 33167477]; aristolochic acid A [PMID 33212167]; arsenite(3-) [PMID 22959463]; atrazine [PMID 22378314]; benzo[a]pyrene [PMID 22316170, 26001963]; bisphenol A [PMID 28628672, 31601247]; bisphenol F [PMID 28628672]; caffeine [PMID 35688186]; cisplatin [PMID 27392435]; clorgyline [PMID 19691856].
ANKRD12 is affected by copper(II) sulfate [PMID 19549813]; crocidolite asbestos [PMID 18687144]; cyclosporin A [PMID 20106945, 27989131]; dexamethasone [PMID 28628672]; dicrotophos [PMID 28302478]; dorsomorphin [PMID 27188386]; formaldehyde [PMID 20655997]; fulvestrant [PMID 31601247]; indometacin [PMID 28628672]; lead(0) [PMID 28903495]; leflunomide [PMID 28988120]; methyl methanesulfonate [PMID 23649840]; methylmercury chloride [PMID 28001369]; niclosamide [PMID 31398420, 36318118]; paracetamol [PMID 21420995, 33387578]; quercetin [PMID 21632981]; silicon dioxide [PMID 34973136]; trichostatin A [PMID 26272509, 27188386, 28542535]; tunicamycin [PMID 22378314]; urethane [PMID 28818685]; valproic acid [PMID 23179753, 25192806, 27188386, 28001369, 29154799].
ANKRD12 is in a complex with RORA.